1,6-anhydro-N-acetylmuramate degradation in Salmonella typhi

Class: Amino-sugar metabolism

Member: Anhydro-N-acetylmuramic acid kinase, gene anmK (STY1676), UniProt Q8Z6Q0, EC 2.7.1.170
  1,6-anhydro-N-acetyl-beta-muramate + ATP + H2O = N-acetyl-D-muramate 6-phosphate + ADP + H(+) [RHEA:24952]
  Evidence for the pathway: by sequence model
Member: N-acetylmuramic acid 6-phosphate etherase, gene murQ (STY2817), UniProt Q8Z4L2, EC 4.2.1.126
  N-acetyl-D-muramate 6-phosphate + H2O = N-acetyl-D-glucosamine 6-phosphate + (R)-lactate [RHEA:26410]
  Function: Specifically catalyzes the cleavage of the D-lactyl ether substituent of MurNAc 6-phosphate, producing GlcNAc 6-phosphate and D-lactate. Together with AnmK, is also required for the utilization of anhydro-N-acetylmuramic acid (anhMurNAc) either imported from the medium or derived from its own cell wall murein, and thus plays a role in cell wall recycling.
  Evidence for the pathway: by sequence model
